Arabidopsis thaliana: enzymatic reactions outside pathways, EC 1.21

Source: AraCyc

Reactions:
- dioxygen + (S)-reticuline => H+ + hydrogen peroxide + (S)-scoulerine (EC 1.21.3.3; RETICULINE-OXIDASE-RXN)
   enzyme: reticuline oxidase, encoded by AT5G44410, AT5G44400, AT5G44440, AT4G20840, AT4G20820, AT2G34790, AT1G30740, AT1G30760, AT1G11770, AT1G01980, AT5G44380, AT4G20830, AT5G44390
